MNXR181638: alcohol dehydrogenase [NAD(P)+]

Reaction: (2E)-geranial (MNXM1368412) + NADPH (MNXM738702) = neral (MNXM1368414) + NADP(+) (MNXM5)
Not balanced or not checked.
EC numbers: 1.1.1.71 (alcohol dehydrogenase [NAD(P)(+)])

The same reaction in each source database:
- ModelSEED rxn36314 (alcohol dehydrogenase [NAD(P)+]; ALCOHOL-DEHYDROGENASE-NADP+-RXN.c.metaexp.CPD-9762_GERANIAL_NADP_NADPH; alcohol dehydrogenase [NAD(P)]; alcohol:NAD(P)+ oxidoreductase; aldehyde reductase (NADPH/NADH); retinal reductase): NADP + H+ + Neral = NADPH + Geranial
